MNXR155005: Production of 3-Hydroxyoctadecenoylcarnitinec

Reaction: (R)-3-hydroxy-(11Z)-octadecenoyl-CoA (MNXM1101931) + (R)-carnitine (MNXM1105737) = 3-Hydroxy-Octadecenoyl Carnitine (MNXM1363403) + CoA (MNXM727276)
Mass and charge balanced.
Compounds:
- (R)-3-hydroxy-(11Z)-octadecenoyl-CoA (MNXM1101931; chebi:76557), C39H64N7O18P3S, charge -4, SMILES CCCCCC/C=C\CCCCCCC[C@@H](O)CC(=O)SCCNC(=O)CCNC(=O)[C@H](O)C(C)(C)COP(=O)([O-])OP(=O)([O-])OC[C@H]1O[C@@H](N2C=NC3=C2N=CN=C3N)[C@H](O)[C@@H]1OP(=O)([O-])[O-]
- (R)-carnitine (MNXM1105737; chebi:16347), C7H15NO3, charge 0, SMILES C[N+](C)(C)C[C@H](O)CC(=O)[O-]
- 3-Hydroxy-Octadecenoyl Carnitine (MNXM1363403; biggM:3octdece1crn), C25H47NO5, charge 0, SMILES CCCCCC/C=C\CCCCCCCC(O)CC(=O)O[C@@H](CCC(=O)[O-])[N+](C)(C)C
- CoA (MNXM727276; chebi:57287), C21H32N7O16P3S, charge -4, SMILES CC(C)(COP(=O)([O-])OP(=O)([O-])OC[C@H]1O[C@@H](N2C=NC3=C2N=CN=C3N)[C@H](O)[C@@H]1OP(=O)([O-])[O-])[C@@H](O)C(=O)NCCC(=O)NCCS

The same reaction in each source database:
- BiGG C181OHc (Production of 3-Hydroxyoctadecenoylcarnitinec): Coenzyme A + 3-Hydroxy-Octadecenoyl Carnitine = L-Carnitine + 3-Hydroxyoctadecenoyl Coenzyme A
